A KEGG ortholog group

[Pathways]
  Autophagy - other (map04136)
  Autophagy - yeast (map04138)
  Autophagy - animal (map04140)
  Phagosome (map04145)
  Ferroptosis (map04216)
  Neutrophil extracellular trap formation (map04613)

[Diseases]
  Autosomal recessive spinocerebellar ataxias (H01891)

[Functional classification]
  KEGG Orthology (KO) > Brite Hierarchies > Protein families: genetic information processing > Membrane trafficking
  KEGG Orthology (KO) > Brite Hierarchies > Protein families: genetic information processing > Ubiquitin system
  KEGG Orthology (KO) > Brite Hierarchies > Protein families: genetic information processing > Mitochondrial biogenesis
  Membrane trafficking > Autophagy > Autophagosome formation proteins > Atg12 conjugation proteins
  Membrane trafficking > Autophagy > Autophagosome formation proteins > Atg8 conjugation proteins
  Ubiquitin system > Ubiquitin-activating enzymes (E1) > UBL-activating enzymes
  Mitochondrial biogenesis > Mitochondrial quality control factors > Mitophagy factors > Autophagy-related proteins

Name of this ortholog: ubiquitin-like modifier-activating enzyme ATG7
KEGG ortholog K08337
Symbol: ATG7

[Genes in model organisms]
  Homo sapiens (human): ATG7
  Mus musculus (house mouse): Atg7
  Drosophila melanogaster (fruit fly): Atg7
  Caenorhabditis elegans (nematode): atg-7
  Saccharomyces cerevisiae (budding yeast): ATG7
  Arabidopsis thaliana (thale cress): APG7
  Rattus norvegicus (rat): Atg7
  Danio rerio (zebrafish): atg7
  Schizosaccharomyces pombe (fission yeast): atg7
  Oryza sativa japonica (Japanese rice): 4326644

[Cross-references]
  COG: COG0476

[References]
  Yamazaki-Sato H et al. The carboxyl terminal 17 amino acids within Apg7 are essential for Apg8 lipidation, but not for Apg12 conjugation. FEBS Lett 551:71-7 (2003) doi:10.1016/S0014-5793(03)00899-8
  Ichimura Y et al. In vivo and in vitro reconstitution of Atg8 conjugation essential for autophagy. J Biol Chem 279:40584-92 (2004) doi:10.1074/jbc.M405860200
  Yuan W et al. Glucose-induced autophagy of peroxisomes in Pichia pastoris requires a unique E1-like protein. Mol Biol Cell 10:1353-66 (1999) doi:10.1091/mbc.10.5.1353
